BCL2L1: pathway-derived functional interactions
Reactome functional interaction network. Organism: Homo sapiens.

BCL2L1 is acted on by [activation, same reaction] MAPK3.
BCL2L1 is acted on by [activation] AKT1, CDK4, MAPK1, PRKACA, PRKAR1A, PRKAR2A, PRKAR2B.
BCL2L1 is acted on by [expression control, same complex, shared input] TP53.
BCL2L1 is acted on by [expression control] BCL6, CTCF, EP300, FOXA1, NFKB1, NFKB2, NR3C1, PAX3, PGR, RAD21, REL, RELA, STAT3, STAT5A, STAT6.
BCL2L1 is functionally linked, without direction, to [predicted, same complex, same reaction] APAF1, BAX, BCL2.
BCL2L1 is functionally linked, without direction, to [same complex, same reaction] BAK1, BIK.
BCL2L1 is functionally linked, without direction, to [same complex, shared input] BAD, BBC3, BCL2L11, BID, KRAS, NLRP1, PMAIP1, YWHAZ.
BCL2L1 is functionally linked, without direction, to [same reaction] AIFM1, CYCS, DIABLO.